Enzyme: MRE11
Organism: Homo sapiens
Modification: phosphorylation
Protein name: Double-strand break repair protein MRE11

Substrates and sites (the sources may list a subunit or partner of the modifying enzyme):
FANCD2: Ser222 [HPRD, KEA, PhosphoSite, Sparser, phosphoELM; PMID 12447395, 15279810]